Participants:
- docosanoyl-CoA [docosanoyl-CoA(4−)]: CHEBI:65059; formula C43H74N7O17P3S, charge -4; SMILES CCCCCCCCCCCCCCCCCCCCCC(=O)SCCNC(=O)CCNC(=O)[C@H](O)C(C)(C)COP(=O)([O-])OP(=O)([O-])OC[C@H]1O[C@@H](n2cnc3c(N)ncnc32)[C@H](O)[C@@H]1OP(=O)([O-])[O-]
- 2 x NADPH [NADPH(4−)]: CHEBI:57783; formula C21H26N7O17P3, charge -4; SMILES NC(=O)C1=CN([C@@H]2O[C@H](COP(=O)([O-])OP(=O)([O-])OC[C@H]3O[C@@H](n4cnc5c(N)ncnc54)[C@H](OP(=O)([O-])[O-])[C@@H]3O)[C@@H](O)[C@H]2O)C=CC1
- 2 x H(+) [hydron]: CHEBI:15378; formula H, charge 1; SMILES [H+]
- docosan-1-ol: CHEBI:31000; formula C22H46O, charge 0; SMILES CCCCCCCCCCCCCCCCCCCCCCO
- CoA [coenzyme A(4−)]: CHEBI:57287; formula C21H32N7O16P3S, charge -4; SMILES CC(C)(COP(=O)([O-])OP(=O)([O-])OC[C@H]1O[C@@H](n2cnc3c(N)ncnc32)[C@H](O)[C@@H]1OP(=O)([O-])[O-])[C@@H](O)C(=O)NCCC(=O)NCCS
- 2 x NADP(+) [NADP(3−)]: CHEBI:58349; formula C21H25N7O17P3, charge -3; SMILES NC(=O)c1ccc[n+]([C@@H]2O[C@H](COP(=O)([O-])OP(=O)([O-])OC[C@H]3O[C@@H](n4cnc5c(N)ncnc54)[C@H](OP(=O)([O-])[O-])[C@@H]3O)[C@@H](O)[C@H]2O)c1
Reaction SMILES (left to right): CCCCCCCCCCCCCCCCCCCCCC(=O)SCCNC(=O)CCNC(=O)[C@H](O)C(C)(C)COP(=O)([O-])OP(=O)([O-])OC[C@H]1O[C@@H](N2C=NC3=C2N=CN=C3N)[C@H](O)[C@@H]1OP(=O)([O-])[O-].NC(=O)C1=CN([C@@H]2O[C@H](COP(=O)([O-])OP(=O)([O-])OC[C@H]3O[C@@H](N4C=NC5=C4N=CN=C5N)[C@H](OP(=O)([O-])[O-])[C@@H]3O)[C@@H](O)[C@H]2O)C=CC1.NC(=O)C1=CN([C@@H]2O[C@H](COP(=O)([O-])OP(=O)([O-])OC[C@H]3O[C@@H](N4C=NC5=C4N=CN=C5N)[C@H](OP(=O)([O-])[O-])[C@@H]3O)[C@@H](O)[C@H]2O)C=CC1.[H+].[H+]>>CCCCCCCCCCCCCCCCCCCCCCO.NC(=O)C1=CC=C[N+]([C@@H]2O[C@H](COP(=O)([O-])OP(=O)([O-])OC[C@H]3O[C@@H](N4C=NC5=C4N=CN=C5N)[C@H](OP(=O)([O-])[O-])[C@@H]3O)[C@@H](O)[C@H]2O)=C1.NC(=O)C1=CC=C[N+]([C@@H]2O[C@H](COP(=O)([O-])OP(=O)([O-])OC[C@H]3O[C@@H](N4C=NC5=C4N=CN=C5N)[C@H](OP(=O)([O-])[O-])[C@@H]3O)[C@@H](O)[C@H]2O)=C1.CC(C)(COP(=O)([O-])OP(=O)([O-])OC[C@H]1O[C@@H](N2C=NC3=C2N=CN=C3N)[C@H](O)[C@@H]1OP(=O)([O-])[O-])[C@@H](O)C(=O)NCCC(=O)NCCS
Status: approved, chemically balanced.

Enzymes curated in Swiss-Prot (3 proteins, 3 organisms):
- Homo sapiens (Human): FAR2, Fatty acyl-CoA reductase 2 (Q96K12; physiological direction left-to-right; experimental; PMID:35238077)
- Bos taurus (Bovine): FAR2, Fatty acyl-CoA reductase 2 (Q0P5J1; physiological direction left-to-right; by similarity)
- Mus musculus (Mouse): Far2, Fatty acyl-CoA reductase 2 (Q7TNT2; physiological direction left-to-right; curator inference; PMID:35238077)

Literature: PMID:35238077

These participants make up RHEA:81731: docosanoyl-CoA + 2 NADPH + 2 H(+) = docosan-1-ol + 2 NADP(+) + CoA
Gene Ontology function: GO:0102965 alcohol-forming long-chain fatty acyl-CoA reductase (NADP+) activity
Specific form of: a long-chain fatty acyl-CoA + 2 NADPH + 2 H(+) = a long-chain primary fatty alcohol + 2 NADP(+) + CoA (RHEA:52716)
